One subsystem of Feist2007_EcMetabol_flux2 (BioModels MODEL3023641273), a genome-scale metabolic model of Escherichia coli: 13 reactions and 16 genes.

1. 4 2 Aminoethyl 1 2 benzenedioloxygen oxidoreductase deaminating flavin containing, EC 1.4.3.6
   Dopamine + H2O + O2 -> 3 4 Dihydroxyphenylacetaldehyde + Hydrogen peroxide + Ammonium  (periplasm)
   Genes: tynA

2. allantoinase, EC 3.5.2.5
   Allantoin + H2O -> Allantoate + H  (cytosol)
   Genes: allB

3. Cyanate aminohydrolase, EC 4.2.1.104
   Cyanate CNO + 3 H + Bicarbonate -> 2 CO2 + Ammonium  (cytosol)
   Genes: cynS

4. NADHflavorubredoxin oxidoreductase, EC 1.7.1.14
   H + Nicotinamide adenine dinucleotide reduced + 2 Nitric oxide NO -> H2O + Nitrous oxide + NAD+  (cytosol)
   Genes: norV and norW

5. Nitrate reductase Ubiquinol 8, EC 1.7.99.4
   Ubiquinol 8 [cytosol] + Nitrate [periplasm] -> Ubiquinone 8 [cytosol] + H2O [periplasm] + Nitrite [periplasm]
   Genes: (napB and napA) and napC and napG and napH

6. nitrite Reductase Ubiquinole 8 periplasm
   3 Ubiquinol 8 [cytosol] + 2 H [periplasm] + Nitrite [periplasm] -> 3 Ubiquinone 8 [cytosol] + 2 H2O [periplasm] + Ammonium [periplasm]
   Genes: nrfA and nrfB and nrfC and nrfD

7. nitrite Reductase Menaquinole 8 periplasm
   3 Menaquinol 8 [cytosol] + 2 H [periplasm] + Nitrite [periplasm] -> 3 Menaquinone 8 [cytosol] + 2 H2O [periplasm] + Ammonium [periplasm]
   Genes: nrfA and nrfB and nrfC and nrfD

8. Nitrate reductase Menaquinol 8 periplasm, EC 1.7.99.4
   Menaquinol 8 [cytosol] + Nitrate [periplasm] -> Menaquinone 8 [cytosol] + H2O [periplasm] + Nitrite [periplasm]
   Genes: (napB and napA) and napC

9. nitric oxide dioxygenase, EC 1.14.12.17
   Nicotinamide adenine dinucleotide reduced + 2 Nitric oxide NO + 2 O2 -> H + NAD+ + 2 Nitrate  (cytosol)
   Genes: hmp

10. nitric oxide dioxygenase, EC 1.14.12.17
   Nicotinamide adenine dinucleotide phosphate reduced + 2 Nitric oxide NO + 2 O2 -> H + NADP+ + 2 Nitrate  (cytosol)
   Genes: hmp

11. Phenethylamine oxidase, EC 1.4.3.6
   H2O + O2 + Phenethylamine -> Hydrogen peroxide + Ammonium + Phenylacetaldehyde  (periplasm)
   Genes: tynA

12. Tyramineoxygen oxidoreductase deaminating flavin containing periplasm, EC 1.4.3.6
   H2O + O2 + Tyramine -> 4 Hydroxyphenylacetaldehyde + Hydrogen peroxide + Ammonium  (periplasm)
   Genes: tynA

13. Ureidoglycolate hydrolase, EC 3.5.3.19
   2 H + H2O + Ureidoglycolate -> CO2 + Glyoxylate + 2 Ammonium  (cytosol)
   Genes: allA

Subsystem: Nitrogen Metabolism